Organism: Homo sapiens
Source: CORUM
Purification: tandem affinity purification
Reference: PMID 14743216

Subunits (5):
- RELA (RELA proto-oncogene, NF-kB subunit): Transcription factor p65
- CHUK (component of inhibitor of nuclear factor kappa B kinase complex): Inhibitor of nuclear factor kappa-B kinase subunit alpha
- IQGAP2 (IQ motif containing GTPase activating protein 2): Ras GTPase-activating-like protein IQGAP2
- TNIP2 (TNFAIP3 interacting protein 2): TNFAIP3-interacting protein 2
- AKAP8L (A-kinase anchoring protein 8 like): A-kinase anchor protein 8-like

Complex: CHUK-IQGAP2-AKAP8L-RELA-TNIP2 complex
Functions: intracellular signal transduction
